Ortholog: glutamine N-acyltransferase
KEGG ortholog K22442
Symbol: GLYATL1
EC: 2.3.1.68

[Functional classification]
KEGG Orthology (KO) > Not Included in Pathway or Brite > Unclassified: metabolism > Enzymes with EC numbers
Enzymes > 2. Transferases > 2.3  Acyltransferases > 2.3.1  Transferring groups other than aminoacyl groups > 2.3.1.68  glutamine N-acyltransferase

[Genes in model organisms]
Homo sapiens (human): GLYATL1B, GLYATL1

[Cross-references]
GO: 0047946

[References]
Matsuo M et al. Designation of enzyme activity of glycine-N-acyltransferase family genes and depression of glycine-N-acyltransferase in human hepatocellular carcinoma. Biochem Biophys Res Commun 420:901-6 (2012) doi:10.1016/j.bbrc.2012.03.099
